The Wnt-5a effects at the postsynaptic region
Wnt-5a/Frizzled9 Receptor Signaling through the Gαo-Gβγ Complex Regulates Dendritic Spine Formation. Valerie T. Ramírez, et al. J Biol Chem. 2016 Sep 2;291(36):19092-19107. PMC5009279, F9

Model for the Wnt-5a effects at the postsynaptic region. Wnt-5a induces the activation of the non-canonical Wnt pathway by interacting with the FZD9 receptor in the postsynaptic compartment. This interaction facilitates the rapid and transient activation of heterotrimeric G proteins, specifically the Gαo subunit and the Gβγ complex. The activated G proteins participate in the Wnt-5a-induced dendritic spine dynamics and the PSD-95 cluster remodeling through PLC, CaMKII, PKC, and JNK activation.
